MNXR131569: reaction in the MetaNetX namespace

Reaction: D-Tyrosinamide (MNXM167588) + H(+) (MNXM1) + H2O (WATER) = D-tyrosine (MNXM5704) + NH4(+) (MNXM729302)
Mass and charge balanced.
Compounds:
- D-Tyrosinamide (MNXM167588; sabiorkM:28109), C9H12N2O2, charge 0, SMILES N=C(O)[C@H](N)CC1=CC=C(O)C=C1
- H(+) (MNXM1; mnx:PROTON), H, charge 1, SMILES [H+]
- H2O (WATER; mnx:WATER), H2O, charge 0, SMILES [H]O[H]
- D-tyrosine (MNXM5704; chebi:58570), C9H11NO3, charge 0, SMILES [NH3+][C@H](CC1=CC=C(O)C=C1)C(=O)[O-]
- NH4(+) (MNXM729302; chebi:28938), H4N, charge 1, SMILES [H][N+]([H])([H])[H]
EC numbers: 3.5.1

The same reaction in each source database:
- SABIO-RK 12891: H2O + D-Tyrosinamide = NH3 + D-Tyrosine
